EC 3.5.2.6: beta-lactamase (BRENDA) (part 19 of 44)
Reaction: A beta-lactam + H2O = a substituted beta-amino acid

KM (continued):
- 0.001 mM for cefotaxime (30°C, pH 7.0); Yersinia ruckeri [Mammeri 2006]
- 0.001 mM for cefoxitin; Acinetobacter pittii [Beceiro 2004]
- 0.001 mM for cefoxitin (30°C, pH 7.0); Yersinia ruckeri [Mammeri 2006]
- 0.001 mM for cefuroxime (30°C, pH 7.0); Yersinia ruckeri [Mammeri 2006]
- 0.001 mM for cefuroxime (pH 7.5, 37°C); Pseudomonas aeruginosa [Santella 2011]
- 0.001 mM for Imipenem (in 20 mM phosphate buffer, (pH 7.0) at 30°C); Morganella morganii subsp. morganii [Power 2006]
- 0.001 mM for piperacillin (in 100 mM Tris-H2SO4, 300 mM K2SO4 (pH 7.0), at 30°C); Achromobacter xylosoxidans [Doi 2008]
- 0.0011 mM for cefoxitin (wild-type enzyme, pH 7.0, 25°C); Stenotrophomonas maltophilia [Garrity 2004]
- 0.0012 mM for cefoperazone (in 0.01 M phosphate buffer (pH 7.0), at 25°C); Kluyvera ascorbata [Rodriguez 2007]
- 0.0012 mM for cefoxitin (37°C, pH 7.0); Escherichia coli [Doi 2004]
- 0.0012 mM for cephalothin (enzyme 2, BRO-2); Moraxella catarrhalis [Eliasson 1992]
- 0.0012 mM for nitrocefin (mutant enzyme D120E); Serratia marcescens [Yamaguchi 2005]
- 0.0013 mM for ceftazidime (pH 7.5, 30°C); Pseudomonas aeruginosa [Borgianni 2011]
- 0.0013 mM for nitrocefin (mutant enzyme D120A); Serratia marcescens [Yamaguchi 2005]
- 0.0014 mM for Cloxacillin (enzyme 1, BRO-1); Moraxella catarrhalis [Eliasson 1992]
- 0.0014 mM for piperacillin (100 microM nitrocefin as the reporter substrate, TEM-149 wild-type, pH 7.0, 25°C); Klebsiella aerogenes [Perilli 2008]
- 0.0015 mM for Cloxacillin (enzyme 2, BRO-2); Moraxella catarrhalis [Eliasson 1992]
- 0.0017 mM for ampicillin (30°C, pH 7.0, plasmid-encoded, pBC1e, beta-lactamase ACT-1); Escherichia coli [Bauvois 2005]
- 0.0017 mM for benzylpenicillin (at 30°C in 50 mM sodium phosphate buffer (pH 7.0)); Serratia marcescens [Michaux 2008]
- 0.0017 mM for benzylpenicillin (at 30°C in 50mM sodium phosphate buffer (pH 7.0)); Psychrobacter immobilis [Michaux 2008]
- 0.0017 mM for cephalexin; Morganella morganii [Fujii-Kuriyama 1977]
- 0.0017 mM for cephaloridine (enzyme 1, BRO-1); Moraxella catarrhalis [Eliasson 1992]
- 0.0017 mM for penicillin G (mutant enzyme K104E); Providencia stuartii [Caporale 2004]
- 0.0019 mM for Imipenem (in 50 mM phosphate buffer (pH 7.0), at 30°C); Escherichia coli [Ishii 2007]
- 0.002 mM for (6R,7S)-3-[(3-carboxy-4-nitro-phenyl)sulfanylmethyl]-8-oxo-7-[(2-thiophen-2-ylacetyl)amino]-5-thia-1-azabicyclo-[4.2.0]-oct-2-ene-2-carboxylic acid (D66N mutant, pH 7.4, room temperature); Escherichia coli [Leonard 2008]
- 0.002 mM for ampicillin (enzyme 1, BRO-1); Moraxella catarrhalis [Eliasson 1992]
- 0.002 mM for benzylpenicillin; Psychrobacter immobilis [Feller 1997]
- 0.002 mM for carbenicillin; Pseudomonas aeruginosa [Furth 1975]
- 0.002 mM for Imipenem (30°C, pH 7.0); Morganella morganii subsp. morganii [Power 2006]
- 0.002 mM for Imipenem (in 20 mM phosphate buffer, (pH 7.0) at 30°C); Morganella morganii subsp. morganii [Power 2006]
- 0.002 mM for Imipenem (lactamase ZnZn-L1, 25°C, pH 7.0); Escherichia coli [Hu 2009a]
- 0.002 mM for penicillin G (pH 7.0, 30°C); Aeromonas enteropelogenes [De Luca 2010]
- 0.0021 mM for benzylpenicillin (30°C, pH 7.0, plasmid-encoded, pBC1e, beta-lactamase ACT-1); Escherichia coli [Bauvois 2005]
- 0.0021 mM for cephalothin (30°C, pH 7.0, plasmid-encoded, pBC2e, beta-lactamase MIR-1); Escherichia coli [Bauvois 2005]
- 0.0021 mM for cephalothin (30°C, pH 7.0, plasmid-encoded, pBC4e, beta-lactamase CMY-2); Escherichia coli [Bauvois 2005]
- 0.0022 mM for ampicillin (30°C, pH 7.0, plasmid-encoded, pBC3e, beta-lactamase CMY-1); Escherichia coli [Bauvois 2005]
- 0.0023 mM for (2S,5R,6R)-6-[[(2R)-2-carboxy-2-thiophen-3-ylacetyl]amino]-3,3-dimethyl-7-oxo-4-thia-1-azabicyclo[3.2.0]heptane-2-carboxylic acid (beta-lactamases CTX-M-25); Escherichia coli [Munday 2004]
- 0.0023 mM for benzylpenicillin (at 30°C in 50mM sodium phosphate buffer (pH 7.0)); Pseudomonas fluorescens [Michaux 2008]
- 0.0023 mM for nitrocefin (lactamase ZnCo-L1, 1.0 Zn(2+), 1.0 Co(2+)); Stenotrophomonas maltophilia [Hu 2008c]
- 0.0024 mM for (6R,7S)-3-[(3-carboxy-4-nitro-phenyl)sulfanylmethyl]-8-oxo-7-[(2-thiophen-2-ylacetyl)amino]-5-thia-1-azabicyclo-[4.2.0]-oct-2-ene-2-carboxylic acid (wild type, pH 7.4, room temperature); Escherichia coli [Leonard 2008]
- 0.0026 mM for 3-([[2-benzyl-3-oxo-3-(benzylamino)propanoyl]oxy]methyl)benzoic acid (pH 7.5, 25°C); Enterobacter cloacae [Adediran 2010]
- 0.0026 mM for ertapenem (pH 7.5, 30°C); Pseudomonas aeruginosa [Borgianni 2011]
- 0.0027 mM for ampicillin (D66Y mutant, pH 7.4, room temperature); Escherichia coli [Leonard 2008]
- 0.0028 mM for cephaloridine (enzyme 2, BRO-2); Moraxella catarrhalis [Eliasson 1992]
- 0.0029 mM for benzylpenicillin (enzyme 2, BRO-2); Moraxella catarrhalis [Eliasson 1992]
- 0.003 mM for benzylpenicillin (enzyme 1, BRO-1); Moraxella catarrhalis [Eliasson 1992]
- 0.003 mM for cefotaxime (pH 7.5, 30°C); Pseudomonas aeruginosa [Borgianni 2011]
- 0.003 mM for cefoxitin; Stenotrophomonas maltophilia [Crowder 1998]
- 0.003 mM for cephaloridine; Bacteroides fragilis [Toney 1997]
- 0.003 mM for cephalosporin C (enzyme 2, BRO-2); Moraxella catarrhalis [Eliasson 1992]
- 0.003 mM for Imipenem (pH 7.0, 25°C); Pseudomonas aeruginosa [Lassaux 2011]
- 0.003 mM for penicillin G (pH and temperature not specified in the publication, mutant enzyme N170G); plasmid pBG66 [Brown 2009]
- 0.003 mM for phenoxymethylpenicillin; Pseudomonas aeruginosa [Furth 1975]
- 0.003 mM for piperacillin (pH 7.0, 30°C); Klebsiella pneumoniae [Lee 2011]
- 0.0032 mM for (6R,7S)-3-[(3-carboxy-4-nitro-phenyl)sulfanylmethyl]-8-oxo-7-[(2-thiophen-2-ylacetyl)amino]-5-thia-1-azabicyclo-[4.2.0]-oct-2-ene-2-carboxylic acid (D66M mutant, pH 7.4, room temperature); Escherichia coli [Leonard 2008]
- 0.0032 mM for cefamandole (beta-lactamase D); Staphylococcus aureus [Zygmunt 1992]
- 0.00335 mM for penicillin G (pH 8.0, 30°C, recombinant wild-type enzyme); Mycolicibacterium smegmatis [Bansal 2017]
- 0.0034 mM for Imipenem (in 0.01 M phosphate buffer (pH 7.0), at 25°C); Kluyvera ascorbata [Rodriguez 2007]
- 0.0034 mM for meropenem (in 100 mM MES (pH 6.4)); Mycobacterium tuberculosis [Hugonnet 2007]
- 0.0034 mM for meropenem (pH 6.5, 22°C, recombinant enzyme); Mycobacterium tuberculosis [Hazra 2014]
- 0.0034 mM for piperacillin (100 microM nitrocefin as the reporter substrate, TEM-149 mutant T182M, pH 7.0, 25°C); Klebsiella aerogenes [Perilli 2008]
- 0.0036 mM for nitrocefin (lactamase ZnFe-L1, 1.0 Zn(2+), 1.0 Fe(3+)); Stenotrophomonas maltophilia [Hu 2008c]
- 0.0037 mM for carbenicillin (at 30°C in 50mM sodium phosphate buffer (pH 7.0)); Pseudomonas fluorescens [Michaux 2008]
- 0.0039 mM for cephalosporin C (enzyme 1, BRO-1); Moraxella catarrhalis [Eliasson 1992]
- 0.004 mM for ampicillin (at 30°C in 50mM sodium phosphate buffer (pH 7.0)); Enterobacter cloacae [Michaux 2008]
- 0.004 mM for cefmetazole; Stenotrophomonas maltophilia [Crowder 1998]
- 0.004 mM for cefotaxime (25°C, pH 7.0); Pseudomonas aeruginosa [Castanheira 2004]
- 0.004 mM for cefotaxime (30°C, pH 7.0, plasmid-encoded, pBC2e, beta-lactamase MIR-1); Escherichia coli [Bauvois 2005]
- 0.004 mM for cefuroxime (30°C, pH 7.0); Shewanella livingstonensis [Poirel 2005b]
- 0.004 mM for cephalothin (mutant enzyme W154H, 25°C, pH 7, in presence of 50 mM sodium bicarbonate); plasmid pGEM-T-easy [Baurin 2009]
- 0.004 mM for ertapenem (pH not specified in the publication, 30°C, recombinant enzyme); Pseudomonas otitidis [Borgianni 2015]
- 0.004 mM for Imipenem; Pseudomonas aeruginosa [Juan 2008]
- 0.004 mM for Imipenem (30°C, pH 7.0); Morganella morganii subsp. morganii [Power 2006]
- 0.004 mM for Imipenem (VIM-1); Pseudomonas aeruginosa [Juan 2008]
- 0.004 mM for Imipenem (in 20 mM phosphate buffer, (pH 7.0) at 30°C); Morganella morganii subsp. morganii [Power 2006]
- 0.004 mM for meropenem; Enterobacter cloacae, Escherichia coli [Mariotte-Boyer 1996, Alba 2005]
- 0.004 mM for nitrocefin (N116H/N220G mutant, 30°C, pH 6.5); Aeromonas hydrophila [Bebrone 2008]
- 0.004 mM for nitrocefin (lactamase ZnFe-L1, 1.2 Zn(2+), 0.9 Fe(3+)); Stenotrophomonas maltophilia [Hu 2008c]
- 0.004 mM for nitrocefin (pH 7.2, 25°C, recombinant enzyme); Escherichia coli [Makena 2015]
- 0.004 mM for nitrocefin (wild-typewith 1.90 equiv of Zn(2+)); Stenotrophomonas maltophilia [Hu 2008c]
- 0.0041 mM for nitrocefin (wild-type enzyme, pH 7.0, 25°C); Stenotrophomonas maltophilia [Garrity 2004]
- 0.0042 mM for ampicillin (mutant enzyme K104E); Providencia stuartii [Caporale 2004]
- 0.0042 mM for Imipenem (at 30°C in 100 mM sodium phosphate buffer, pH 7.0); Klebsiella pneumoniae [Bae 2007]
- 0.0043 mM for nitrocefin (lactamase 1Co-L1, 0.9 Co(2+), 0.10 Zn(2+)); Stenotrophomonas maltophilia [Hu 2008c]
- 0.0044 mM for cephaloridine; Citrobacter freundii [Sekiguchi 2008]
- 0.0045 mM for (6R,7Z)-7-(hydroxyimino)-3-methyl-8-oxo-5-thia-1-azabicyclo[4.2.0]oct-2-ene-2-carboxylate 5,5-dioxide (pH and temperature not specified in the publication); Enterobacter cloacae [Ganta 2009]
- 0.0045 mM for cephalothin; Pseudomonas aeruginosa [Marchiaro 2007]
- 0.0046 mM for ampicillin (enzyme 2, BRO-2); Moraxella catarrhalis [Eliasson 1992]
- 0.0047 mM for cephalothin (beta-lactamase D); Staphylococcus aureus [Zygmunt 1992]
- 0.005 mM for (6R,7R)-3-[(acetyloxy)methyl]-7-[hydroxy(phenylacetyl)amino]-8-oxo-5-thia-1-azabicyclo[4.2.0]oct-2-ene-2-carboxylate (pH and temperature not specified in the publication); Enterobacter cloacae [Ganta 2009]
- 0.005 mM for ampicillin (100 microM nitrocefin as the reporter substrate, TEM-149 wild-type, pH 7.0, 25°C); Klebsiella aerogenes [Perilli 2008]
- 0.005 mM for aztreonam; Klebsiella pneumoniae [Mendonca 2008]
- 0.005 mM for cefalotin (pH 7.2, 25°C, recombinant enzyme); Escherichia coli [Makena 2015]
- 0.005 mM for cefamandole (beta-lactamase A); Staphylococcus aureus [Zygmunt 1992]
- 0.005 mM for cephalothin (mutant enzyme W154H, 25°C, pH 7, in presence of 1.1 mM sodium bicarbonate); plasmid pGEM-T-easy [Baurin 2009]
- 0.005 mM for cephalothin (wild-type, 25°C, pH 7, in presence of 1.1 mM sodium bicarbonate); plasmid pGEM-T-easy [Baurin 2009]
- 0.005 mM for moxalactam; Stenotrophomonas maltophilia [Crowder 1998]
- 0.005 mM for nitrocefin (pH 7.0, 30°C); Klebsiella pneumoniae [Lee 2011]
- 0.005 mM for nitrocefin (pH 7.2, 25°C, recombinant enzyme); Escherichia coli [Makena 2015]
- 0.005 mM for nitrocefin (pH 7.4, 22°C, T237S mutant enzyme); plasmid pBC [Papp-Wallace 2010]
- 0.005 mM for penicillin G; Klebsiella pneumoniae [Mendonca 2008]
- 0.0051 mM for ampicillin (at 30°C in 50mM sodium phosphate buffer (pH 7.0)); Pseudomonas fluorescens [Michaux 2008]
- 0.0052 mM for cephalothin (beta-lactamase C); Staphylococcus aureus [Zygmunt 1992]
- 0.0052 mM for cephapirin (beta-lactamase A); Staphylococcus aureus [Zygmunt 1992]
- 0.0055 mM for cefuroxime; Pseudomonas aeruginosa [Marchiaro 2007]
- 0.0055 mM for nitrocefin (lactamase 1Zn-L1, 1.0 Zn(2+)); Stenotrophomonas maltophilia [Hu 2008c]
- 0.0056 mM for cefuroxime (P99 beta-lactamase); Enterobacter cloacae [Kumar 2004]
- 0.0056 mM for cefuroxime (pH 7.5, 25°C, strain P99); Enterobacter cloacae [Kumar 2004]
- 0.0057 mM for ceftazidime (37°C, pH 7.0); Escherichia coli [Doi 2004]
- 0.0058 mM for piperacillin (enzyme 2, BRO-2); Moraxella catarrhalis [Eliasson 1992]
- 0.0059 mM for cephalothin; Morganella morganii [Fujii-Kuriyama 1977]
- 0.0059 mM for nitrocefin (beta-lactamase D); Staphylococcus aureus [Zygmunt 1992]
- 0.0059 mM for nitrocefin (lactamase ZnZn-L1, 2.0 Zn(2+) added); Stenotrophomonas maltophilia [Hu 2008c]
- 0.006 mM for (6R,7S)-3-[(3-carboxy-4-nitro-phenyl)sulfanylmethyl]-8-oxo-7-[(2-thiophen-2-ylacetyl)amino]-5-thia-1-azabicyclo-[4.2.0]-oct-2-ene-2-carboxylic acid (D66W mutant, pH 7.4, room temperature); Escherichia coli [Leonard 2008]
- 0.006 mM for ampicillin; Psychrobacter immobilis [Feller 1997]
- 0.006 mM for ampicillin (D66A mutant, pH 7.4, room temperature); Escherichia coli [Leonard 2008]
- 0.006 mM for ampicillin (at 30°C in 50mM sodium phosphate buffer (pH 7.0)); Psychrobacter immobilis [Michaux 2008]
- 0.006 mM for cefamandole (beta-lactamase B); Staphylococcus aureus [Zygmunt 1992]
- 0.006 mM for ceftriaxone (pH 7.0, 30°C); Aeromonas enteropelogenes [De Luca 2010]
- 0.006 mM for cephalexin; Morganella morganii [Toda 1981]
- 0.006 mM for nitrocefin (pH 7.2, 25°C, recombinant enzyme); Escherichia coli [Makena 2015]
- 0.006 mM for nitrocefin (pH 7.2, 37°C, recombinant enzyme); Aliivibrio salmonicida [Kristiansen 2015]
- 0.006 mM for nitrocefin (pH 7.4, 22°C, wild-type enzyme); plasmid pBC [Papp-Wallace 2010]
- 0.006 mM for piperacillin (pH 7.4, 22°C, T237S mutant enzyme); plasmid pBC [Papp-Wallace 2010]
- 0.006 mM for ticarcillin; Klebsiella pneumoniae [Mendonca 2008]
- 0.006 mM for ticarcillin (at 30°C in 100 mM sodium phosphate (pH 7)); Alkalihalobacillus clausii [Girlich 2007]
- 0.00613 mM for cefalotin; Acinetobacter baylyi [Beceiro 2007]
- 0.0062 mM for ampicillin (37°C, pH 7.0); Escherichia coli [Doi 2004]
- 0.0062 mM for cephalothin (beta-lactamase B); Staphylococcus aureus [Zygmunt 1992]
- 0.0063 mM for piperacillin (enzyme 1, BRO-1); Moraxella catarrhalis [Eliasson 1992]
- 0.0064 mM for nitrocefin (beta-lactamase A); Staphylococcus aureus [Zygmunt 1992]
- 0.00649 mM for amoxicillin (pH 8.0, 30°C, recombinant wild-type enzyme); Mycolicibacterium smegmatis [Bansal 2017]
- 0.0065 mM for cefamandole (beta-lactamase C); Staphylococcus aureus [Zygmunt 1992]
- 0.0068 mM for cephalothin (beta-lactamase A); Staphylococcus aureus [Zygmunt 1992]
- 0.0069 mM for nitrocefin (enzyme 1, BRO-1); Moraxella catarrhalis [Eliasson 1992]
- 0.007 mM for (6R,7S)-3-[(3-carboxy-4-nitro-phenyl)sulfanylmethyl]-8-oxo-7-[(2-thiophen-2-ylacetyl)amino]-5-thia-1-azabicyclo-[4.2.0]-oct-2-ene-2-carboxylic acid (D66Y mutant, pH 7.4, room temperature); Escherichia coli [Leonard 2008]
- 0.007 mM for cefuroxime; Pseudomonas putida [Docquier 2003]
- 0.007 mM for cefuroxime (25°C, pH 7.0); Pseudomonas aeruginosa [Castanheira 2004]
- 0.007 mM for cefuroxime (pH 7.5, 30°C); Pseudomonas aeruginosa [Borgianni 2011]
- 0.007 mM for cephalothin (pH not specified in the publication, 30°C, recombinant enzyme); Pseudomonas otitidis [Borgianni 2015]
- 0.007 mM for cephalothin (wild-type, 25°C, pH 7, in presence of 50 mM sodium bicarbonate); plasmid pGEM-T-easy [Baurin 2009]
- 0.007 mM for doripenem (pH not specified in the publication, 30°C, recombinant enzyme); Pseudomonas otitidis [Borgianni 2015]
- 0.007 mM for Imipenem (pH 7.5, 30°C); Pseudomonas aeruginosa [Borgianni 2011]
- 0.007 mM for nitrocefin; Bacteroides fragilis [Wang 1998]
- 0.007 mM for piperacillin (pH and temperature not specified in the publication); Pseudomonas luteola [Doublet 2010]
- 0.0072 mM for meropenem; Pseudomonas putida [Docquier 2003]
- 0.0074 mM for cefoxitin; Pseudomonas aeruginosa [Marchiaro 2007]
- 0.0076 mM for nitrocefin (pH 7.5, 25°C); Escherichia coli [Perumal 2008]
- 0.0077 mM for ampicillin (beta-lactamases CTX-M-25); Escherichia coli [Munday 2004]
- 0.0079 mM for cephaloridine (beta-lactamase D); Staphylococcus aureus [Zygmunt 1992]
- 0.0079 mM for penicillin G (mutant E166C, carrying 6-bromoacetyl-2-dimethylaminonaphthalene label, pH 7.0, 22°C); Bacillus licheniformis [Wong 2011]
- 0.00792 mM for ticarcillin (pH 8.0, 30°C, recombinant wild-type enzyme); Mycolicibacterium smegmatis [Bansal 2017]
- 0.008 mM for ampicillin (in 100 mM MES (pH 6.4)); Mycobacterium tuberculosis [Hugonnet 2007]
- 0.008 mM for cefaclor (lactamase ZnZn-L1, 25°C, pH 7.0); Escherichia coli [Hu 2009a]
- 0.008 mM for cefalothin; Pseudomonas putida [Koh 2008]
- 0.008 mM for cefepime (pH 7.5, 37°C); Pseudomonas aeruginosa [Santella 2011]
- 0.008 mM for ceftazidime; Citrobacter freundii [Sekiguchi 2008]
- 0.008 mM for ceftizoxime; Stenotrophomonas maltophilia [Crowder 1998]
- 0.008 mM for cephalexin; Psychrobacter immobilis [Feller 1997]
- 0.008 mM for cephalexin (at 30°C in 50mM sodium phosphate buffer (pH 7.0)); Psychrobacter immobilis [Michaux 2008]
- 0.008 mM for cephaloridine (wild-type enzyme); Serratia marcescens [Yamaguchi 2005]
- 0.008 mM for meropenem; Pseudomonas putida [Koh 2008]
- 0.008 mM for meropenem (pH 7.0, 25°C); Pseudomonas aeruginosa [Lassaux 2011]
- 0.008 mM for nitrocefin (30°C, pH 7.0, plasmid-encoded, pBC2e, beta-lactamase MIR-1); Escherichia coli [Bauvois 2005]
- 0.008 mM for nitrocefin (30°C, pH 7.0, plasmid-encoded, pBC4e, beta-lactamase CMY-2); Escherichia coli [Bauvois 2005]
- 0.008 mM for nitrocefin (in 30 mM sodium cacodylate buffer (pH 6.5) plus 0.05 mM ZnSO4); Chryseobacterium indologenes [Perilli 2006]
- 0.008 mM for nitrocefin (pH 7.2, 25°C, recombinant enzyme); Escherichia coli [Makena 2015]
- 0.008 mM for penicillin G (pH and temperature not specified in the publication); Pseudomonas luteola [Doublet 2010]
- 0.008 mM for penicillin G (pH and temperature not specified in the publication, mutant enzyme N170A); plasmid pBG66 [Brown 2009]
- 0.008 mM for piperacillin; Klebsiella pneumoniae [Mendonca 2008]
- 0.008 mM for ticarcillin (30°C, pH 7.0); Pseudomonas aeruginosa [Poirel 2005a]
- 0.0081 mM for cefotaxime (GC1 beta-lactamase); Enterobacter cloacae [Kumar 2004]
- 0.0081 mM for cefotaxime (pH 7.5, 25°C, strain GCI); Enterobacter cloacae [Kumar 2004]
- 0.0082 mM for nitrocefin; Pseudomonas aeruginosa [Marchiaro 2007]
- 0.0083 mM for nitrocefin (pH 7.2, temperature not specified in the publication, recombinant enzyme); Escherichia coli [Che 2014]
- 0.0085 mM for cephalexin (at 30°C in 50mM sodium phosphate buffer (pH 7.0)); Enterobacter cloacae [Michaux 2008]
- 0.0089 mM for cephalothin (wild-type enzyme, pH 7.0, 25°C); Stenotrophomonas maltophilia [Garrity 2004]
- 0.00895 mM for ampicillin; Acinetobacter baylyi [Beceiro 2007]
- 0.00897 mM for cephalexin (pH 8.0, 30°C, recombinant wild-type enzyme); Mycolicibacterium smegmatis [Bansal 2017]
- 0.009 mM for ampicillin (wild-type enzyme); Providencia stuartii [Caporale 2004]
- 0.009 mM for benzylpenicillin (strain 6346/C); Bacillus licheniformis [Thatcher 1975a]
- 0.009 mM for cefotaxime; Bacteroides fragilis [Toney 1997]
- 0.009 mM for ceftazidime (30°C, pH 7.0); Shewanella livingstonensis [Poirel 2005b]
- 0.009 mM for cefuroxime (pH 7.2, 25°C); Achromobacter sp. sallbros1 [El Salabi 2012]
- 0.009 mM for cephalothin; Citrobacter freundii, Klebsiella pneumoniae [Tajima 1980, Mendonca 2008]
- 0.009 mM for cephalothin (wild type, pH 7.4, room temperature); Escherichia coli [Leonard 2008]
- 0.009 mM for nitrocefin (pH 7.5, 30°C); Pseudomonas aeruginosa [Borgianni 2011]
- 0.009 mM for nitrocefin (pH and temperature not specified in the publication); Acinetobacter sp. [Drawz 2010]
- 0.009 mM for nitrocefin (pH and temperature not specified in the publication, OXA-1 beta-lactamase); plasmid RGN238 [Drawz 2010]
- 0.009 mM for penicillin G (wild-type enzyme); Providencia stuartii [Caporale 2004]
- 0.0094 mM for Imipenem; Pseudomonas aeruginosa [Marchiaro 2007]
- 0.0094 mM for Imipenem (in 100 mM MES (pH 6.4)); Mycobacterium tuberculosis [Hugonnet 2007]
- 0.00948 mM for nitrocefin (pH 8.0, 30°C, recombinant wild-type enzyme); Mycolicibacterium smegmatis [Bansal 2017]
- 0.00948 mM for piperacillin (mutant enzyme K232N); Burkholderia pseudomallei [Keith 2005]
- 0.00954 mM for ampicillin (pH 8.0, 30°C, recombinant wild-type enzyme); Mycolicibacterium smegmatis [Bansal 2017]
- 0.01 mM for amoxicillin; Klebsiella pneumoniae [Mendonca 2008]
- 0.01 mM for benzylpenicillin (at 30°C); Fusobacterium nucleatum [Voha 2006]
- 0.01 mM for benzylpenicillin (in 100 mM Tris-H2SO4, 300 mM K2SO4 (pH 7.0), at 30°C); Achromobacter xylosoxidans [Doi 2008]
- 0.01 mM for benzylpenicillin (mutant enzyme W154G, 25°C, pH 7, in presence of 50 mM sodium bicarbonate); plasmid pGEM-T-easy [Baurin 2009]
- 0.01 mM for cefalotin (pH 7.2, 25°C, recombinant enzyme); Escherichia coli [Makena 2015]
- 0.01 mM for cefoperazone; Serratia fonticola [Peduzzi 1997]
- 0.01 mM for cefotaxime; Pseudomonas putida [Koh 2008]
- 0.01 mM for cefoxitin (in 0.01 M phosphate buffer (pH 7.0), at 25°C); Kluyvera ascorbata [Rodriguez 2007]

References:
[Toda 1981] Toda, M.; Inoue, M.; Mitsuhashi, S. Properties of cephalosporinase from Proteus morganii (1981), J. Antibiot., 11, 1469-1475.
[Tajima 1980] Tajima, M.; Takenouchi, Y.; Sugawara, S.; Inoue, M.; Mitsuhashi, S. Purification and properties of chromosomally mediated beta-lactamase from Citrobacter freundii GN7391 (1980), J. Gen. Microbiol., 121, 449-456.
[Fujii-Kuriyama 1977] Fujii-Kuriyama, Y.; Yamamoto, M.; Sugawara, S. Purification and properties of beta-lactamase from Proteus morganii (1977), J. Bacteriol., 131, 726-734.
[Thatcher 1975a] Thatcher, D.R. beta-Lactamase (Bacillus licheniformis) (1975), Methods Enzymol., 43, 652-664.
[Furth 1975] Furth, A.J. Purification and properties of a constitutive beta-lactamase from Pseudomonas aeruginosa strain Dalgleish (1975), Biochim. Biophys. Acta, 377, 431-443.
[Crowder 1998] Crowder, M.W.; Walsh, T.R.; Banovic, L.; Pettit, M.; Spencer, J. Overexpression, purification, and characterization of the cloned metallo-beta-lactamase L1 from Stenotrophomonas maltophilia (1998), Antimicrob. Agents Chemother., 42, 921-926.
[Wang 1998] Wang, Z.; Benkovic, S. Purification, characterization, and kinetic studies of a soluble Bacteroides fragilis metallo-beta-lactamase that provides multiple antibiotic resistance (1998), J. Biol. Chem., 273, 22402-22408.
[Peduzzi 1997] Peduzzi, J.; Farzaneh, S.; Reynaud, A.; Barthelemy, M.; Labia, R. Characterization and amino acid sequence analysis of a new oxyimino cephalosporin-hydrolysing class A beta-lactamase from Serratia fonticolc CUV (1997), Biochim. Biophys. Acta, 1341, 58-70.
[Toney 1997] Toney, J.H.; Wu, J.K.; Overbye, K.M.; Thompson, C.M.; Pompliano, D.L. High-yield expression, purification, and characterization of active, soluble Bacteroides fragilis metallo-beta-lactamase, CcrA (1997), Protein Expr. Purif., 9, 355-362.
[Feller 1997] Feller, G.; Zekhnini, Z.; Lamotte-Brasseur, J.; Gerday, C. Enzymes from cold-adapted microorganisms: the class C beta-lactamase from antarctic psychrophile Psychrobacter immobilis A5 (1997), Eur. J. Biochem., 244, 186-191.
[Mariotte-Boyer 1996] Mariotte-Boyer, S.; Nicolas-Chanoine, M.H.; Labia, R. A kinetic study of NMC-A beta-lactamase, an Ambler class A carbapenemase also hydrolysing cephamycins (1996), FEMS Microbiol. Lett., 143, 29-33.
[Eliasson 1992] Eliasson, I.; Kamme, C.; Vang, M.; Waley, S.G. Characterization of cell-bound papain-soluble beta-lactamases in BRO-1 and BRO-2 producing strains of Moraxella (Branhamella) catarrhalis and Moraxella nonliquefaciens (1992), Eur. J. Clin. Microbiol. Infect. Dis., 11, 313-321.
[Zygmunt 1992] Zygmunt, D.J.; Stratton, C.W.; Kernodle, D.S. Characterization of four beta-lactamases produced by Straphylococcus aureus (1992), Antimicrob. Agents Chemother., 36, 440-445.
[Kumar 2004] Kumar, S.; Adediran, S.A.; Nukaga, M.; Pratt, R.F. Kinetics of turnover of cefotaxime by the Enterobacter cloacae P99 and GCl beta-lactamases: two free enzyme forms of the P99 beta-lactamase detected by a combination of pre- and post-steady state kinetics (2004), Biochemistry, 43, 2664-2672.
[Garrity 2004] Garrity, J.D.; Carenbauer, A.L.; Herron, L.R.; Crowder, M.W. Metal binding Asp-120 in metallo-beta-lactamase L1 from Stenotrophomonas maltophilia plays a crucial role in catalysis (2004), J. Biol. Chem., 279, 920-927.
[Beceiro 2004] Beceiro, A.; Dominguez, L.; Ribera, A.; Vila, J.; Molina, F.; Villanueva, R.; Eiros, J.M.; Bou, G. Molecular characterization of the gene encoding a new AmpC beta-lactamase in a clinical strain of acinetobacter genomic species 3 (2004), Antimicrob. Agents Chemother., 48, 1374-1378.
[Doi 2004] Doi, Y.; Wachino, J.; Ishiguro, M.; Kurokawa, H.; Yamane, K.; Shibata, N.; Shibayama, K.; Yokoyama, K.; Kato, H.; Yagi, T.; Arakawa, Y. Inhibitor-sensitive AmpC beta-lactamase variant produced by an Escherichia coli clinical isolate resistant to oxyiminocephalosporins and cephamycins (2004), Antimicrob. Agents Chemother., 48, 2652-2658.
[Caporale 2004] Caporale, B.; Franceschini, N.; Perilli, M.; Segatore, B.; Rossolini, G.M.; Amicosante, G. Biochemical characterization of laboratory mutants of extended-spectrum beta-lactamase TEM-60 (2004), Antimicrob. Agents Chemother., 48, 3579-3582.
[Castanheira 2004] Castanheira, M.; Toleman, M.A.; Jones, R.N.; Schmidt, F.J.; Walsh, T.R. Molecular characterization of a beta-lactamase gene, blaGIM-1, encoding a new subclass of metallo-beta-lactamase (2004), Antimicrob. Agents Chemother., 48, 4654-4661.
[Munday 2004] Munday, C.J.; Boyd, D.A.; Brenwald, N.; Miller, M.; Andrews, J.M.; Wise, R.; Mulvey, M.R.; Hawkey, P.M. Molecular and kinetic comparison of the novel extended-spectrum beta-lactamases CTX-M-25 and CTX-M-26 (2004), Antimicrob. Agents Chemother., 48, 4829-4834.
[Keith 2005] Keith, K.E.; Oyston, P.C.; Crossett, B.; Fairweather, N.F.; Titball, R.W.; Walsh, T.R.; Brown, K.A. Functional characterization of OXA-57, a class D beta-lactamase from Burkholderia pseudomallei (2005), Antimicrob. Agents Chemother., 49, 1639-1641.
[Poirel 2005a] Poirel, L.; Brinas, L.; Verlinde, A.; Ide, L.; Nordmann, P. BEL-1, a novel clavulanic acid-inhibited extended-spectrum beta-lactamase, and the class 1 integron In120 in Pseudomonas aeruginosa (2005), Antimicrob. Agents Chemother., 49, 3743-3748.
[Bauvois 2005] Bauvois, C.; Ibuka, A.S.; Celso, A.; Alba, J.; Ishii, Y.; Frere, J.M.; Galleni, M. Kinetic properties of four plasmid-mediated AmpC beta-lactamases (2005), Antimicrob. Agents Chemother., 49, 4240-4246.
[Alba 2005] Alba, J.; Ishii, Y.; Thomson, K.; Moland, E.S.; Yamaguchi, K. Kinetics study of KPC-3, a plasmid-encoded class A carbapenem-hydrolyzing beta-lactamase (2005), Antimicrob. Agents Chemother., 49, 4760-4762.
[Voha 2006] Voha, C.; Docquier, J.D.; Rossolini, G.M.; Fosse, T. Genetic and biochemical characterization of FUS-1 (OXA-85), a narrow-spectrum class D beta-lactamase from Fusobacterium nucleatum subsp. polymorphum (2006), Antimicrob. Agents Chemother., 50, 2673-2679.
[Power 2006] Power, P.; Galleni, M.; Ayala, J.A.; Gutkind, G. Biochemical and molecular characterization of three new variants of AmpC beta-lactamases from Morganella morganii (2006), Antimicrob. Agents Chemother., 50, 962-967.
[Mammeri 2006] Mammeri, H.; Poirel, L.; Nazik, H.; Nordmann, P. Cloning and functional characterization of the ambler class C beta-lactamase of Yersinia ruckeri (2006), FEMS Microbiol. Lett., 257, 57-62.
[Poirel 2005b] Poirel, L.; Heritier, C.; Nordmann, P. Genetic and biochemical characterization of the chromosome-encoded class B beta-lactamases from Shewanella livingstonensis (SLB-1) and Shewanella frigidimarina (SFB-1) (2005), J. Antimicrob. Chemother., 55, 680-685.
[Yamaguchi 2005] Yamaguchi, Y.; Kuroki, T.; Yasuzawa, H.; Higashi, T.; Jin, W.; Kawanami, A.; Yamagata, Y.; Arakawa, Y.; Goto, M.; Kurosaki, H. Probing the role of Asp-120(81) of metallo-beta-lactamase (IMP-1) by site-directed mutagenesis, kinetic studies, and X-ray crystallography (2005), J. Biol. Chem., 280, 20824-20832.
[Docquier 2003] Docquier, J.D.; Riccio, M.L.; Mugnaioli, C.; Luzzaro, F.; Endimiani, A.; Toniolo, A.; Amicosante, G.; Rossolini, G.M. IMP-12, a new plasmid-encoded metallo-beta-lactamase from a Pseudomonas putida clinical isolate. (2003), Antimicrob. Agents Chemother., 47, 1522-1528.
[Perilli 2006] Perilli, M.; Caporale, B.; Celenza, G.; Pellegrini, C.; Docquier, J.D.; Mezzatesta, M.; Rossolini, G.M.; Stefani, S.; Amicosante, G. Identification and characterization of a new metallo-beta-lactamase, IND-5, from a clinical isolate of Chryseobacterium indologenes (2006), Antimicrob. Agents Chemother., 51, 2988-2990.
[Girlich 2007] Girlich, D. ; Leclercq, R. ; Naas, T.; Nordmanni, P. Molecular and biochemical characterization of the chromosome-encoded class A beta-lactamase BCL-1 from Bacillus clausii (2007), Antimicrob. Agents Chemother., 51, 4009-4014.
[Doi 2008] Doi, Y.; Poirel, L.; Paterson, D.L.; Nordmann, P. Characterization of a naturally occurring class D beta-lactamase from Achromobacter xylosoxidans (2008), Antimicrob. Agents Chemother., 52, 1952-1956.
[Marchiaro 2007] Marchiaro, P.; Tomatis, P.E.; Mussi, M.A.; Pasteran, F.; Viale, A.M; Limansky, A.S.; Vila, A.J. Biochemical characterization of metallo-beta-lactamase VIM-11 from a Pseudomonas aeruginosa clinical strain (2007), Antimicrob. Agents Chemother., 52, 2250-2252.
[Hugonnet 2007] Hugonnet, J.E.; Blanchard, J.S. Irreversible inhibition of the Mycobacterium tuberculosis beta-lactamase by clavulanate (2007), Biochemistry, 46, 11998-12004.
[Bae 2007] Bae, I.K.; Lee, Y-N.; Jeong, S.H.; Hong, S.G.; Lee, J.H.; Lee, S.H.; Kim, H.J.; Youn, H. Genetic and biochemical characterization of GES-5, an extended-spectrum class A beta-lactamase from Klebsiella pneumoniae (2007), Diagn. Microbiol. Infect. Dis., 58, 465-468.
[Michaux 2008] Michaux, C.; Massant, J.; Kerff, F.; Frere, J.M.; Docquier, J.D.; Vandenberghe, I.; Samyn, B.; Pierrard, A.; Feller, G.; Charlier, P.; Van Beeumen, J.; Wouters, J. Crystal structure of a cold-adapted class C beta-lactamase (2008), FEBS J., 275, 1687-1697.
[Ishii 2007] Ishii, Y.; Galleni, M.; Ma, L.; Frere, J.-M.; Yamaguchi, K. Biochemical characterisation of the CTX-M-14 beta-lactamase (2007), Int. J. Antimicrob. Agents, 29, 159-164.
[Rodriguez 2007] Rodriguez, M.M.; Power, P.; Bauvois, C.; Di Conza, J.; Ayala, J.A.; Galleni, M.; Gutkind, G. Characterisation of KLUA-9, a beta-lactamase from extended-spectrum cephalosporin-susceptible Kluyvera ascorbata, and genetic organisation of blaKLUA-9 (2007), Int. J. Antimicrob. Agents, 29, 332-337.
[Beceiro 2007] Beceiro, A.; Perez-Llarena, F.-J.; Perez, A.; Tomas, M.; Fernandez, A.; Mallo, S.; Villanueva, R.; Bou, G. Molecular characterization of the gene encoding a new AmpC beta-lactamase in Acinetobacter baylyi (2007), J. Antimicrob. Chemother., 59, 996-1000.
[Juan 2008] Juan, C.; Beceiro, A.; Gutiérrez, O.; Albertí, S.; Garau, M.; Pérez, J.L.; Bou, G.; Oliver, A. Characterization of the new metallo-beta-lactamase VIM-13 and its integron-borne gene from a Pseudomonas aeruginosa clinical isolate in Spain (2008), Antimicrob. Agents Chemother., 52, 3589-3596.
[Koh 2008] Koh, T.H.; Yamaguchi, K.; Ishii, Y. Characterisation of the metallo-beta-lactamase VIM-6 and its genetic support (2008), Int. J. Antimicrob. Agents, 32, 446-449.
[Mendonca 2008] Mendonca, N.; Manageiro, V.; Bonnet, R.; Canica, M. Biochemical characterization of SHV-55, an extended-spectrum class a beta -lactamase from Klebsiella pneumoniae (2008), Antimicrob. Agents Chemother., 52, 1897-1898.
[Sekiguchi 2008] Sekiguchi, J.; Morita, K.; Kitao, T.; Watanabe, N.; Okazaki, M.; Miyoshi-Akiyama, T.; Kanamori, M.; Kirikae, T. KHM-1, a novel plasmid-mediated metallo-beta -lactamase from a Citrobacter freundii clinical isolate (2008), Antimicrob. Agents Chemother., 52, 4194-4197.
[Perilli 2008] Perilli, M.; Celenza, G.; De Santis, F.; Pellegrini, C.; Forcella, C.; Rossolini, G.M.; Stefani, S.; Amicosante, G. E240V substitution increases catalytic efficiency toward ceftazidime in a new natural TEM-type extended-spectrum beta -lactamase, TEM-149, from Enterobacter aerogenes and Serratia marcescens clinical isolates (2008), Antimicrob. Agents Chemother., 52, 915-919.
[Leonard 2008] Leonard, D.A.; Hujer, A.M.; Smith, B.A.; Schneider, K.D.; Bethel, C.R.; Hujer, K.M.; Bonomo, R.A. The role of OXA-1 beta -lactamase Asp66 in the stabilization of the active-site carbamate group and in substrate turnover (2008), Biochem. J., 410, 455-462.
[Bebrone 2008] Bebrone, C.; Anne, C.; Kerff, F.; Garau, G.; De Vriendt, K.; Lantin, R.; Devreese, B.; Van Beeumen, J.; Dideberg, O.; Frere, J.; Galleni, M. Mutational analysis of the zinc- and substrate-binding sites in the CphA metallo-beta -lactamase from Aeromonas hydrophila (2008), Biochem. J., 414, 151-159.
[Hu 2009a] Hu, Z.; Spadafora, L.J.; Hajdin, C.E.; Bennett, B.; Crowder, M.W. Structure and mechanism of copper- and nickel-substituted analogues of metallo-beta -lactamase L1 (2009), Biochemistry, 48, 2981-2989.
[Perumal 2008] Perumal, S.K.; Adediran, S.A.; Pratt, R.F. beta -Ketophosphonates as beta -lactamase inhibitors: Intramolecular cooperativity between the hydrophobic subsites of a class D beta -lactamase (2008), Bioorg. Med. Chem., 16, 6987-6994.
[Hu 2008c] Hu, Z.; Periyannan, G.; Bennett, B.; Crowder, M.W. Role of the Zn1 and Zn2 sites in Metallo-beta -lactamase L1 (2008), J. Am. Chem. Soc., 130, 14207-14216.
[Drawz 2010] Drawz, S.M.; Bethel, C.R.; Doppalapudi, V.R.; Sheri, A.; Pagadala, S.R.; Hujer, A.M.; Skalweit, M.J.; Anderson, V.E.; Chen, S.G.; Buynak, J.D.; Bonomo, R.A. Penicillin sulfone inhibitors of class D beta-lactamases (2010), Antimicrob. Agents Chemother., 54, 1414-1424.
[De Luca 2010] De Luca, F.; Giraud-Morin, C.; Rossolini, G.M.; Docquier, J.D.; Fosse, T. Genetic and biochemical characterization of TRU-1, the endogenous class C beta-lactamase from Aeromonas enteropelogenes (2010), Antimicrob. Agents Chemother., 54, 1547-1554.
[Papp-Wallace 2010] Papp-Wallace, K.M.; Taracila, M.; Hornick, J.M.; Hujer, A.M.; Hujer, K.M.; Distler, A.M.; Endimiani, A.; Bonomo, R.A. Substrate selectivity and a novel role in inhibitor discrimination by residue 237 in the KPC-2 beta-lactamase (2010), Antimicrob. Agents Chemother., 54, 2867-2877.
[Doublet 2010] Doublet, B.; Robin, F.; Casin, I.; Fabre, L.; Le Fleche, A.; Bonnet, R.; Weill, F.X. Molecular and biochemical characterization of the natural chromosome-encoded class A beta-lactamase from Pseudomonas luteola (2010), Antimicrob. Agents Chemother., 54, 45-51.
[Baurin 2009] Baurin, S.; Vercheval, L.; Bouillenne, F.; Falzone, C.; Brans, A.; Jacquamet, L.; Ferrer, J.L.; Sauvage, E.; Dehareng, D.; Frere, J.M.; Charlier, P.; Galleni, M.; Kerff, F. Critical role of tryptophan 154 for the activity and stability of class D beta-lactamases (2009), Biochemistry, 48, 11252-11263.
[Ganta 2009] Ganta, S.R.; Perumal, S.; Pagadala, S.R.; Samuelsen, O.; Spencer, J.; Pratt, R.F.; Buynak, J.D. Approaches to the simultaneous inactivation of metallo- and serine-beta-lactamases (2009), Bioorg. Med. Chem. Lett., 19, 1618-1622.
[Brown 2009] Brown, N.G.; Shanker, S.; Prasad, B.V.; Palzkill, T. Structural and biochemical evidence that a TEM-1 beta-lactamase N170G active site mutant acts via substrate-assisted catalysis (2009), J. Biol. Chem., 284, 33703-33712.
[Lassaux 2011] Lassaux, P.; Traore, D.A.; Loisel, E.; Favier, A.; Docquier, J.D.; Sohier, J.S.; Laurent, C.; Bebrone, C.; Frere, J.M.; Ferrer, J.L.; Galleni, M. Biochemical and structural characterization of the subclass B1 metallo-beta-lactamase VIM-4 (2011), Antimicrob. Agents Chemother., 55, 1248-1255.
[Borgianni 2011] Borgianni, L.; Prandi, S.; Salden, L.; Santella, G.; Hanson, N.D.; Rossolini, G.M.; Docquier, J.D. Genetic context and biochemical characterization of the IMP-18 metallo-beta-lactamase identified in a Pseudomonas aeruginosa isolate from the United States (2011), Antimicrob. Agents Chemother., 55, 140-145.
[Santella 2011] Santella, G.; Docquier, J.D.; Gutkind, G.; Rossolini, G.M.; Radice, M. Purification and biochemical characterization of IMP-13 metallo-beta-lactamase (2011), Antimicrob. Agents Chemother., 55, 399-401.
[Lee 2011] Lee, K.; Yum, J.H.; Yong, D.; Jeong, S.H.; Rossolini, G.M.; Docquier, J.D.; Chong, Y. Biochemical characterization of the TEM-107 extended-spectrum beta-lactamase in a Klebsiella pneumoniae isolate from South Korea (2011), Antimicrob. Agents Chemother., 55, 5930-5932.
[El Salabi 2012] El Salabi, A.; Borra, P.S.; Toleman, M.A.; Samuelsen, O.; Walsh, T.R. Genetic and biochemical characterization of a novel metallo-beta-lactamase, TMB-1, from an Achromobacter xylosoxidans strain isolated in Tripoli, Libya (2012), Antimicrob. Agents Chemother., 56, 2241-2245.
[Adediran 2010] Adediran, S.; Cabaret, D.; Lohier, J.; Wakselman, M.; Pratt, R. Substituted aryl malonamates as new serine beta-lactamase substrates: structure-activity studies (2010), Bioorg. Med. Chem., 18, 282-291.
[Wong 2011] Wong, W.T.; Chan, K.C.; So, P.K.; Yap, H.K.; Chung, W.H.; Leung, Y.C.; Wong, K.Y.; Zhao, Y. Increased structural flexibility at the active site of a fluorophore-conjugated beta-lactamase distinctively impacts its binding toward diverse cephalosporin antibiotics (2011), J. Biol. Chem., 286, 31771-31780.
[Borgianni 2015] Borgianni, L.; De Luca, F.; Thaller, M.C.; Chong, Y.; Rossolini, G.M.; Docquier, J.D. Biochemical characterization of the POM-1 metallo-beta-lactamase from Pseudomonas otitidis (2015), Antimicrob. Agents Chemother., 59, 1755-1758.
[Hazra 2014] Hazra, S.; Xu, H.; Blanchard, J.S. Tebipenem, a new carbapenem antibiotic, is a slow substrate that inhibits the beta-lactamase from Mycobacterium tuberculosis (2014), Biochemistry, 53, 3671-3678.
[Makena 2015] Makena, A.; Brem, J.; Pfeffer, I.; Geffen, R.E.; Wilkins, S.E.; Tarhonskaya, H.; Flashman, E.; Phee, L.M.; Wareham, D.W.; Schofield, C.J. Biochemical characterization of New Delhi metallo-beta-lactamase variants reveals differences in protein stability (2015), J. Antimicrob. Chemother., 70, 463-469.
[Kristiansen 2015] Kristiansen, A.; Grgic, M.; Altermark, B.; Leiros, I. Properties and distribution of a metallo-beta-lactamase (ALI-1) from the fish pathogen Aliivibrio salmonicida LFI1238 (2015), J. Antimicrob. Chemother., 70, 766-772.
[Che 2014] Che, T.; Bethel, C.R.; Pusztai-Carey, M.; Bonomo, R.A.; Carey, P.R. The different inhibition mechanisms of OXA-1 and OXA-24 beta-lactamases are determined by the stability of active site carboxylated lysine (2014), J. Biol. Chem., 289, 6152-6164.
[Bansal 2017] Bansal, A.; Kar, D.; Pandey, S.D.; Matcha, A.; Kumar, N.G.; Nathan, S.; Ghosh, A.S. A tyrosine residue along with a glutamic acid of the omega-like loop governs the beta-lactamase activity of MSMEG_4455 in Mycobacterium smegmatis (2017), Protein J., 36, 220-227 .